Weinstein_2000_AE1 (CellML model)

Publication: PMID 10894785

This is the CellML description of the Weinstein 2000 quantitative model of AE1 (Cl/HCO3 exchanger)
renal ion transport kidney medullary collecting duct

Component Concentrations
  values: HCO3_int = 0 mM, HCO3_ext = 0 mM, Cl_int = 175 mM, Cl_ext = 0 mM
  d(HCO3_int)/dtime = 0
  d(HCO3_ext)/dtime = 0
  d(Cl_int)/dtime = 0
  d(Cl_ext)/dtime = 1
Component AE1
  values: K_HCO3_ext = 198 mM, K_HCO3_int = 198 mM, K_Cl_ext = 50 mM, K_Cl_int = 50 mM, P_HCO3_ext = 1247 per s, P_HCO3_int = 135 per s, P_Cl_ext = 562 per s, P_Cl_int = 61 per s, x_Tmax = 1 mM, K_I = 172 mM
  x_T = x_Tmax / (1 + HCO3_int / K_I)
  beta_ext = HCO3_ext / K_HCO3_ext
  beta_int = HCO3_int / K_HCO3_int
  gamma_ext = Cl_ext / K_Cl_ext
  gamma_int = Cl_int / K_Cl_int
  sigma = (1 + beta_ext + gamma_ext) * (P_HCO3_int * beta_int + P_Cl_int * gamma_int) + (1 + beta_int + gamma_int) * (P_HCO3_ext * beta_ext + P_Cl_ext * gamma_ext)
  J_AE1_HCO3 = x_T / sigma * (P_HCO3_int * beta_int * P_Cl_ext * gamma_ext - P_HCO3_ext * beta_ext * P_Cl_int * gamma_int)
  J_AE1_Cl = -J_AE1_HCO3
  x_ext = x_T * (P_HCO3_int * beta_int + P_Cl_int * gamma_int) / sigma
  x_int = x_T * (P_HCO3_ext * beta_ext + P_Cl_ext * gamma_ext) / sigma
  J_HCO3_influx = x_T / sigma * P_HCO3_ext * beta_ext * (P_HCO3_int * beta_int + P_Cl_int * gamma_int)
  J_Cl_influx = x_T / sigma * P_Cl_ext * gamma_ext * (P_HCO3_int * beta_int + P_Cl_int * gamma_int)
  Jo_bm = (1 / x_T * (1 / P_HCO3_ext + 1 / P_HCO3_int + K_HCO3_int / (P_HCO3_int * HCO3_int)))^(-1)
  Ji_bm = (1 / x_T * (1 / P_HCO3_ext + 1 / P_HCO3_int + K_HCO3_ext / (P_HCO3_ext * HCO3_ext)))^(-1)
  Js_bm = (1 / x_T * (1 / P_HCO3_ext + 1 / P_HCO3_int))^(-1)
  Jo_cm = (1 / x_T * (1 / P_Cl_ext + 1 / P_Cl_int + K_Cl_int / (P_Cl_int * Cl_int)))^(-1)
  Ji_cm = (1 / x_T * (1 / P_Cl_ext + 1 / P_Cl_int + K_Cl_ext / (P_Cl_ext * Cl_ext)))^(-1)
  Js_cm = (1 / x_T * (1 / P_Cl_ext + 1 / P_Cl_int))^(-1)